4-vinylphenol O-methyltransferase
KEGG reaction R13673

Equation
S-Adenosyl-L-methionine + 4-Hydroxystyrene <=> S-Adenosyl-L-homocysteine + 4-Vinylanisole
